Illustration of NETs, ROS, cancer mitochondrial oxidative damage and altered glucose metabolism, including the Warburg effect and glucose metabolic reprogramming, in human cancers is shown
Mitochondrial Plasticity and Glucose Metabolic Alterations in Human Cancer under Oxidative Stress—From Viewpoints of Chronic Inflammation and Neutrophil Extracellular Traps (NETs). Hui-Ting Lee, et al. Int J Mol Sci. 2024 Sep;25(17). PMC11395599, F4

Illustration of NETs, ROS, cancer mitochondrial oxidative damage and altered glucose metabolism, including the Warburg effect and glucose metabolic reprogramming, in human cancers is shown. Beneficial events from the Warburg effect are sketched and described in text sections, including 7.1: Increased antioxidant activity, 7.2: Rapid energy production, 7.3: Suppression of anticancer immunity and 7.4: Increased nucleic acid synthesis. Synthesis of macromolecules through glucose metabolic reprogramming is illustrated and described in text sections, including 8.1: Fatty acid synthesis, 8.2: Amino acid synthesis and 8.3: Nucleotide synthesis. 3PG: 3-phosphoglycerate; 3PHP: 3-phosphate hydroxypyruvate; 3-P-serine: 3-phosphoserine; 6PGD: 6-phosphogluconate dehydrogenase; 6PGL: 6-phosphogluconolactone; ACL: ATP-citrate lyase; α-KG: alpha-ketoglutarate; F: Folate; FADH2: reduced flavin adenine dinucleotide; FR: folate reductase; G6P: glucose-6-phosphate; G6PD: glucose 6-phosphate dehydrogenase; GCS: Glycine cleavage system; GDS: glycine decarboxylase complex; GLS: glutaminase; GLUD: glutamate dehydrogenase; GPx: glutathione peroxidase; GR: glutathione reductase; GSH: reduced glutathione; GSSG: oxidized glutathione; HK: hexokinase; LDH: lactate dehydrogenase; MTHFD: methylenetetrahydrofolate dehydrogenase/cyclohydrolase; mtROS: mitochondrial ROS; NAD+: oxidized nicotinamide adenine dinucleotide; NADH: reduced nicotinamide adenine dinucleotide; NADP+: oxidized nicotinamide adenine dinucleotide phosphate; NADPH: reduced nicotinamide adenine dinucleotide phosphate; NETs: neutrophil extracellular traps; OAA: oxaloacetate; PDH: pyruvate dehydrogenase; PEP: phosphoenolpyruvate; PHGDH: phosphoglycerate dehydrogenase; PPP: pentose phosphate pathway; PSAT1: phosphoserine aminotransferase; PSPH: 1–3-phosphoserine phosphatase; R5P: ribose 5-phosphate; ROS: reactive oxygen species; RPI: 5-phosphate isomerase; Ru5P: ribulose 5-phosphate; SHMT: serine hydroxymethyl transferase; SOD: superoxide dismutase; SSP: serine synthesis pathway; THF: tetrahydrofolate; TS: thymidylate synthase

Possible Homo sapiens genes, matched automatically to the figure's text: G6PD, PHGDH, PSAT1, PSPH, MTHFD1, MTHFD2, GLS
